MNXR148732: N-acylneuraminate-9-phosphate synthase

Reaction: N-acetyl-beta-neuraminate 9-phosphate + phosphate = aldehydo-N-acetyl-D-mannosamine 6-phosphate + phosphoenolpyruvate + H2O
Mass and charge balanced.
Compounds:
- N-acetyl-beta-neuraminate 9-phosphate (MNXM1104151; metacycM:N-ACETYL-NEURAMINATE-9P), C11H17NO12P, charge -3, SMILES CC(=O)N[C@H]1[C@H]([C@H](O)[C@H](O)COP(=O)([O-])[O-])O[C@](O)(C(=O)[O-])C[C@@H]1O
- phosphate (MNXM9; chebi:43474), HO4P, charge -2, SMILES [H]OP(=O)([O-])[O-]
- aldehydo-N-acetyl-D-mannosamine 6-phosphate (MNXM736737; chebi:58557), C8H14NO9P, charge -2, SMILES CC(=O)N[C@H](C=O)[C@@H](O)[C@H](O)[C@H](O)COP(=O)([O-])[O-]
- phosphoenolpyruvate (MNXM73; chebi:58702), C3H2O6P, charge -3, SMILES C=C(OP(=O)([O-])[O-])C(=O)[O-]
- H2O (WATER; mnx:WATER), H2O, charge 0, SMILES [H]O[H]
EC numbers: 2.5.1.57 (N-acylneuraminate-9-phosphate synthase)

The same reaction in each source database:
- Rhea 80835: aldehydo-N-acetyl-D-mannosamine 6-phosphate + phosphoenolpyruvate + H2O = N-acetylneuraminate 9-phosphate + phosphate
- SABIO-RK 4121: Phosphate + N-Acetylneuraminate 9-phosphate = Phosphoenolpyruvate + H2O + N-Acetyl-D-mannosamine 6-phosphate
